Complete genome reveals genetic repertoire and potential metabolic strategies involved in lignin degradation by environmental ligninolytic Klebsiella variicola P1CD1
Complete genome reveals genetic repertoire and potential metabolic strategies involved in lignin degradation by environmental ligninolytic Klebsiella variicola P1CD1. Amanda Oliveira dos Santos Melo-Nascimento, et al. PLoS One. 2020;15(12):e0243739. PMC7755216, F4

A) The colored circles represent the aromatic compound degradation routes available in the complete second stage of lignin degradation (assimilatory metabolism). The peripheral and central pathways of lignin degradation via β-ketoadipate pathways (via catechol and protocatechuate branches) are highlighted by pink (top) and orange (bottom) lines, respectively. The pentagons represent the central metabolite precursors for deconstruction of ring structures and carbon utilization by cells via acetyl-CoA, pyruvate, and succinate formation. Red triangles represent peripheral intermediates, and gray pentagons represent the central intermediate of lignin degradation. The activities represented in each box are identified according to the color code presented on the right side and based on their respective EC numbers and the name of the genes potentially associated with each metabolic pathway. B) Circular genomic representation and position of the genes present in the lignin fragment degradation model of K.variicola P1CD1.
